Ortholog: RNA exonuclease NGL2
KEGG ortholog K14812
Symbol: NGL2
EC: 3.1.-.-

Genes in model organisms
Saccharomyces cerevisiae (budding yeast): NGL2
Schizosaccharomyces pombe (fission yeast): SPOM_SPBC9B6.11C
